RPL16A (SGD:S000001395)
GO-CAM causal activity model. Organism: Saccharomyces cerevisiae S288C.

Annotated activities:
- RPL16A has RNA binding [PMID 6337137]
- RPL16A acts in cytoplasmic translation [PMID 11983894]
- RPL16A has structural constituent of ribosome [PMID 11983894]
Other statements:
- RPL16A (part of cytosolic large ribosomal subunit) [PMID 11983894]